dmrt1 (ZFIN:ZDB-GENE-050511-1)
GO-CAM causal activity model. Organism: Danio rerio.

Annotated activities:
- dmrt1 acts causally upstream of or within male germ cell proliferation [PMID 28893856]
- dmrt1 acts causally upstream of or within male sex determination [PMID 27940159]
- dmrt1 acts causally upstream of or within male gonad development [PMID 27940159]
- dmrt1 acts causally upstream of or within germ cell development [PMID 28893856]